EC 3.2.1.33: amylo-alpha-1,6-glucosidase (BRENDA) (part 1 of 3)
Reaction: 6-O-alpha-D-glucosyl cyclomaltoheptaose + H2O = D-glucose + cyclomaltoheptaose
Class: Hydrolases > Glycosylases > Glycosidases, i.e. enzymes that hydrolyse O- and S-glycosyl compounds
Synonyms: amyloglucosidase, amylo-1,6-glucosidase, dextrin 6-alpha-D-glucosidase, dextrin 6-alpha-glucosidase, amylopectin 1,6-glucosidase, dextrin-1,6-glucosidase, dextrin 6-glucohydrolase, dextrin 6-glucanohydrolase, dextrin:6-glucohydrolase, alpha-(1,6)-glucosidase, indirect debranching enzyme, glucosidase, amylo-1,6-, glycogen phosphorylase dextrin 6-glucanohydrolase, glycogen debranching system, glycogen debranching enzyme, amylo-1,6-glucosidase/oligo-1,4-1,4-glucantransferase, glucosidase/transferase, transferase-glucosidase, amylo-1,6-glucosidase/4-alpha-glucanotransferase, amylo-1,6-glucosidase/1,4-alpha-glucan 4-alpha-glucan 4-alpha-glycosyltransferase, amylo-1,6-glucosidase/1,4-alpha-glucan:1,4-alpha-glucan 4-alpha-glycosyltransferase, oligo-alpha-1,4-glucan:alpha-1,4-glucan-4-glycosyltransferase-amylo-1,6-glucosidase, glycogen phosphorylase limit dextrin debranching system, amylo-1,6-glucosidase-oligo-1,4-1,4-transferase, 1,4-glucan-4-glucosyltransferase/amylo-1,6-glucosidase, debrancher enzyme, debrancher protein, 4-alpha-glucano-transferase amylo-1,6-glucosidase, alpha-1,6-glucosidase, GDE, TreX, glycogen phosphorylase limit dextrin alpha-1,6-glucohydrolase, amylo-alpha-1,6-glucosidase, GDE amylo-alpha-1,6-glucosidase, amylo-alpha-1,6-glucosidase activity, NPDE, SSO2094
KEGG pathways: Starch and sucrose metabolism
MetaCyc pathways: cyclobis-(1rarr6)-alpha-nigerosyl degradation; glycogen degradation II

Protein in Oryctolagus cuniculus: studied in [Scopes 1982, Tabata 1992, Lee 1972, Osterlund 1984, White 1981, Gillard 1980, White 1975, White 1974, Lee 1973a, Brown 1973, Lee 1973b, Gordon 1972, Watts 1972, Stark 1970, Huijing 1970, Nelson 1970, Nelson 1968, Brown 1966, Nelson 1969, Liu 1991, Liu 1995, Liu 1993, Takrama 1988, Gillard 1977, Taylor 1975]; studied in [Bates 1975, Ryman 1971, Fitzgerald 1986, Makino 2006b, Kuriyama 2008]; 2 enzymes: acidic and neutral [Taylor 1968]
Reaction and mechanism in Oryctolagus cuniculus: 6-O-alpha-D-glucosyl cyclomaltoheptaose + H2O = D-glucose + cyclomaltoheptaose (mechanism) [Gillard 1980, Brown 1973, Nelson 1970, Nelson 1968, Liu 1991, Liu 1995, Takrama 1988, Gillard 1977]; 6-O-alpha-D-glucosyl cyclomaltoheptaose + H2O = D-glucose + cyclomaltoheptaose (alpha-(1->6) linkage can be synthesized in the absence of polysaccharide) [Nelson 1968]; 6-O-alpha-D-glucosyl cyclomaltoheptaose + H2O = D-glucose + cyclomaltoheptaose (stereochemistry) [Liu 1991]; 6-O-alpha-D-glucosyl cyclomaltoheptaose + H2O = D-glucose + cyclomaltoheptaose (thermodynamic data) [Takrama 1988, Gillard 1977]
Natural substrates and products in Oryctolagus cuniculus: glycogen phosphorylase-limit dextrin + H2O -> ? (phi-dextrin) [Lee 1972, Gillard 1980, Lee 1973b, Gillard 1977]; glycogen phosphorylase-limit dextrin + H2O -> ? (total degradation of glycogen is accomplished by the combined action of glycogen phosphorylase and glycogen debranching enzyme) [Lee 1972, Osterlund 1984, Gillard 1977, Fitzgerald 1986]; glycogen debranching system may be regarded as an integral part of the overall phosphorolytic pathway for the degradation of glycogen [Lee 1972]; glycogen phosphorylase-limit dextrin + H2O -> ? (symmetric dextrin) [Osterlund 1984]; glycogen phosphorylase-limit dextrin + H2O -> ? [Liu 1991, Liu 1995, Takrama 1988]
Substrates and products in Oryctolagus cuniculus: 6-O-alpha-D-glucosyl cyclodextrin + H2O -> D-glucose + cyclodextrin (branched) [Tabata 1992]; 6-O-alpha-D-glucosyl cyclomalto-octaose + H2O -> D-glucose + cyclomalto-octaose [Tabata 1992]; 6-O-alpha-D-glucosyl cyclomaltoheptaose + H2O -> D-glucose + cyclomaltoheptaose [Tabata 1992]; 6-O-alpha-D-glucosyl cyclomaltohexaose + H2O -> D-glucose + cyclomaltohexaose (poor substrate) [Tabata 1992]; 6-O-alpha-maltotetraosyl cyclomaltoheptaose + H2O -> ? (very poor substrate) [Tabata 1992]; 6-O-alpha-maltotriosyl cyclomaltoheptaose + H2O -> ? (very poor substrate) [Tabata 1992]; glycogen phosphorylase-limit dextrin + H2O <=> limit dextrin + D-glucose (phi-dextrin) [Tabata 1992, Lee 1973b, Taylor 1968, Gillard 1977, Ryman 1971]; 6-O-alpha-maltosyl cyclomaltoheptaose: not a substrate [Tabata 1992]; 2 D-glucose <=> 6-O-alpha-D-glucosyl-D-glucose + H2O (product: isomaltose) [Lee 1972, Nelson 1970, Nelson 1968]; 63-alpha-glucosyl maltotetraose + H2O <=> maltotetraose + D-glucose (branched pentasaccharide "fast B5") [Lee 1972, Gillard 1980, Brown 1973, Gordon 1972, Watts 1972, Nelson 1970, Nelson 1968, Brown 1966, Nelson 1969, Takrama 1988, Gillard 1977]; 63-alpha-maltotriosyl maltotetraose + H2O -> ? (branched heptasaccharide B7) [Lee 1972, Brown 1973, Gordon 1972, Brown 1966]; alpha-(1-6)-glucosyl cyclohexaamylose + H2O <=> cyclohexaamylose + D-glucose (6-alpha-glucosyl alpha-Schardinger dextrin, cyclodextrin; product: alpha-Schardinger dextrin) [Lee 1972, Gillard 1980, Stark 1970, Taylor 1968, Nelson 1969]; amylopectin + H2O -> amylopectin + D-glucose (very poor substrate; product: partially debranched) [Lee 1972]; amylopectin + H2O -> amylopectin + D-glucose (phi-dextrin, beta-dextrin and phi-beta-dextrin from amylopectin; product: partially debranched) [Lee 1972]; amylose + H2O <=> ? [Lee 1972, Lee 1973b]; beta-amylase limit dextrin + H2O <=> limit dextrin + D-glucose (beta-dextrin) [Lee 1972, Lee 1973b]; D-glucose + maltooligosaccharide <=> maltooligosaccharide (product: branched) [Lee 1972, Stark 1970]; glycogen + H2O <=> glycogen + D-glucose (rabbit liver glycogen: very poor substrate, shellfish glycogen: not a substrate) [Lee 1972, Lee 1973b]; glycogen + H2O <=> glycogen + D-glucose (reverse reaction: incorporation of glucose into glycogen) [Lee 1972, Lee 1973b, Stark 1970, Huijing 1970, Nelson 1970, Taylor 1968, Liu 1991, Takrama 1988, Gillard 1977, Taylor 1975, Bates 1975, Ryman 1971]; glycogen + H2O <=> glycogen + D-glucose (rabbit liver glycogen: slowly) [Lee 1972, Nelson 1969]
Substrates and products in Oryctolagus cuniculus: glycogen phosphorylase-limit dextrin + H2O <=> limit dextrin + D-glucose (best substrate; product: partially debranched glycogen) [Lee 1972]; glycogen phosphorylase-limit dextrin + H2O <=> limit dextrin + D-glucose (phi-dextrin; product: partially debranched glycogen) [Lee 1972]; substrate specificities [Lee 1972, Lee 1973b]; 63-alpha-glucosyl maltotriose: not a substrate [Lee 1972]; phosphorylase beta-amylase limit dextrin + H2O <=> limit dextrin + D-glucose (limit dextrin, beta-phi-dextrin, derived from the action of beta-amylase on the phosphorylase limit dextrin) [Lee 1972, Lee 1973b]; glycogen phosphorylase-limit dextrin + H2O <=> limit dextrin + D-glucose (symmetric dextrin; product: asymmetric dextrin) [Osterlund 1984]; glycogen phosphorylase-limit dextrin + H2O <=> limit dextrin + D-glucose [White 1981, Brown 1973, Gordon 1972, Watts 1972, Nelson 1970, Nelson 1968, Nelson 1969, Liu 1991, Liu 1995, Liu 1993, Takrama 1988, Taylor 1975, Bates 1975, Fitzgerald 1986]; glycogen + H2O <=> glycogen + D-glucose (reverse reaction: synthesis of (1, 6)-bound side chains, reincorporation of glucose into polysaccharide) [Gillard 1980, Lee 1973b, Nelson 1968]; glycogen phosphorylase-limit dextrin + H2O <=> limit dextrin + D-glucose (phi-dextrin; product: debranched phi-dextrin) [Gillard 1980]; amylopectin + H2O <=> amylopectin + D-glucose (very poor substrate; product: partially debranched) [Lee 1973b]; amylopectin + H2O <=> amylopectin + D-glucose (phi-dextrin, beta-dextrin and phi-beta-dextrin from amylopectin; product: partially debranched) [Lee 1973b]; amylopectin beta-dextrin + H2O -> ? [Lee 1973b]; glycogen phosphorylase limit dextrin + H2O -> ? [Lee 1973b, Brown 1966, Nelson 1969, Liu 1991]; beta-amylase limit dextrin + H2O <=> limit dextrin + D-glucose (reverse reaction: glucose incorporation into beta-limit dextrin; product: reverse reaction: glucose incorporation into beta-limit dextrin) [Stark 1970]; beta-amylase limit dextrin + H2O <=> limit dextrin + D-glucose (beta-dextrin; product: reverse reaction: glucose incorporation into beta-limit dextrin) [Stark 1970]; alpha-(1-6)-glucosyl cyclohexaamylose + H2O <=> cyclohexaamylose + D-glucose (6-alpha-glucosyl alpha-Schardinger dextrin, cyclodextrin) [Nelson 1970, Liu 1991, Takrama 1988, Gillard 1977, Ryman 1971]; alpha-(1-6)-glucosyl cyclohexaamylose + H2O <=> cyclohexaamylose + D-glucose [Nelson 1968]; beta-amylase limit dextrin + H2O <=> limit dextrin + D-glucose [Brown 1966]
Substrates and products in Oryctolagus cuniculus: glycogen phosphorylase-limit dextrin + H2O <=> limit dextrin + D-glucose (product: partially debranched glycogen) [Brown 1966]; 63-alpha-glucosyl maltopentaose + H2O <=> maltopentaose + D-glucose [Taylor 1968]; 63-alpha-glucosyl maltotetraose + H2O <=> maltotetraose + D-glucose [Taylor 1968, Ryman 1971]; amylopectin + H2O <=> amylopectin + D-glucose (very poor substrate) [Nelson 1969]; 2-deoxy-2-fluoro-alpha-D-glucosyl fluoride -> ? (poor substrate) [Liu 1991]; alpha-D-glucosyl fluoride -> fluoride + D-glucose (in absence or presence of glycogen or polysaccharide) [Liu 1991]; alpha-D-glucosyl fluoride -> fluoride + D-glucose [Liu 1995]; glycogen + H2O <=> glycogen + D-glucose (slowly hydrolyzed) [Liu 1995, Gillard 1977]; glycogen + H2O <=> glycogen + D-glucose (slight reversibility) [Taylor 1975, Bates 1975, Ryman 1971]; amylopectin + H2O -> amylopectin + D-glucose [Ryman 1971]; Glc-alpha-1,4-Glc-alpha-1,4-(Glc-alpha-1,6)-Glc-alpha-1,4-Glc-alpha-1,4-Glc-alpha-1,4-Glc-alpha-1,4-Glc-alpha-1,4-1-deoxy-1-[(2-pyridylamino)-D-glucitol] + H2O -> Glc-alpha-1,4-Glc-alpha-1,4-Glc-alpha-1,4-Glc-alpha-1,4-Glc-alpha-1,4-Glc-alpha-1,4-Glc-alpha-1,4-1-deoxy-1-[(2-pyridylamino)-D-glucitol] + D-glucose [Makino 2006b]
Activators (+) in Oryctolagus cuniculus: no activating substance [Brown 1966, Taylor 1975]; alpha-cyclodextrin (20 mM: 2.3fold activation) [Liu 1995]; amylopectin (potent activator) [Liu 1995]; glucooligosaccharides (with four or more glucose units, uncompetitive activation) [Liu 1995]; glycogen (potent activator) [Liu 1995]; maltohexaose (20 mM: 1.86fold activation) [Liu 1995]; maltopentaose (20 mM: 1.45fold activation) [Liu 1995]; maltotetraose (20 mM: 1.15fold activation) [Liu 1995]; mechanism of activation [Liu 1995]
Inhibitors (-) in Oryctolagus cuniculus: 1-S-dimethylarsino-1-thio-beta-D-glucanopyranoside (DATG, active site-directed irreversible inhibitor, inhibition: mechanism. Inactivation occurs with significant conformational change; glycogen phosphorylase limit dextrin and Bis-Tris protect from inactivation) [Gillard 1980]; 2,2-bis(hydroxymethyl)-2,2',2''-nitrilotriethanol (Bis-Tris, reversible inhibitor) [Gillard 1980]; cyclohexaamylose (alpha-Schardinger dextrin, debranching enzyme, competitive inhibitor) [Gillard 1980, Gillard 1977]; guanidine (muscle and liver enzyme: inhibition at very low concentrations) [Brown 1973]; SDS (irreversible inhibition by less than 0.1% SDS) [Brown 1973]; Urea (muscle enzyme: reversible 95% inhibition by 2 M urea, with higher concentration, 3 M urea: time-dependent irreversible denaturation, liver enzyme: reversible 57% inhibition by 2 M urea) [Brown 1973]; guanidine (at 0.05 M: 20% inhibition, at 0.15 M: 50% inhibition) [Gordon 1972]; imidazole (buffer, 50% inhibition) [Gordon 1972]; Tris (buffer, strong inhibition) [Gordon 1972]; Urea (muscle enzyme: reversible 95% inhibition by 2 M urea, with higher concentration, 3 M urea: time-dependent irreversible denaturation, liver enzyme: reversible 57% inhibition by 2 M urea; reversible inhibitor below 2 M, 90% inhibition by 2.6 M urea) [Gordon 1972]; Tris [Nelson 1970, Nelson 1968, Nelson 1969, Ryman 1971, Fitzgerald 1986]; glycylglycine (slight inhibition) [Brown 1966]; p-hydroxymercuribenzoate (0.3 mM: completely) [Brown 1966]; Tris (0.02 M Tris: 50-60% inhibition) [Brown 1966]; Urea (glucosidase-transferase: 31% inhibition at 0.21 M, 72% at 1.6 M, 98% at 3.2 M) [Brown 1966]; glycylglycine (inhibits at acidic pH) [Taylor 1968]; phosphate (buffer, inhibits at neutral pH) [Taylor 1968, Ryman 1971]; 2-(N-morpholino)ethanesulfonic acid [Nelson 1969]; Amine (protonated, hydroxylalkyl-substituted, noncompetitive, mechanism of inhibition) [Nelson 1969]; cationic buffer [Nelson 1969]; choline (very poor inhibitor) [Nelson 1969]; diethanolamine [Nelson 1969]; ethanolamine [Nelson 1969]; ethylamine [Nelson 1969]; glycylglycine (no inhibition at 0.01 or 0.05 M) [Nelson 1969]; hydroxylamine [Nelson 1969]; imidazole [Nelson 1969]; inhibition mechanism [Nelson 1969, Liu 1995]; N-2-Hydroxyethylpiperazine-N'-2-ethanesulfonic acid (slight inhibition) [Nelson 1969]; N-Tris(hydroxymethyl)methyl-2-aminoethanesulfonic acid (slight inhibition) [Nelson 1969]; NH4+ (slight inhibition) [Nelson 1969]; taurine (slight inhibition) [Nelson 1969]
Inhibitors (-) in Oryctolagus cuniculus: triethylamine (very poor inhibitor) [Nelson 1969]; 2,2-bis(hydroxymethyl)-2,2',2''-nitrilotriethanol (10 mM: 97% inhibition; Bis-Tris, reversible inhibitor) [Liu 1991]; 2-deoxy-2-fluoro-alpha-glucosyl fluoride (very poor inhibitor, 56 mM: 17% inhibition) [Liu 1991]; deoxynojirimycin (reversible, specific inhibitor) [Liu 1991]; methanediimine (carbodiimide in the presence of an amine inhibits glycogen debranching enzyme, transferase activity is inhibited, amylo-1,6-glucosidase , hydrolysis of alpha-glucosyl fluoride, is unaffected by carbodiimide. Slow inactivation of glucosidase activity as measured by [14C]glucose incorporation into glycogen) [Liu 1991, Liu 1993]; D-glucose (competitive) [Liu 1995]; glucooligosaccharides (containing one, two, or three glucose, competitive inhibitors) [Liu 1995]; maltose (competitive) [Liu 1995]; maltotriose (competitive) [Liu 1995, Takrama 1988]; aminophenyl arsenoxide [Liu 1993]; organic arsenites [Liu 1993]; 5,5'-dithiobis(2-nitrobenzoic acid) (DTNB) [Takrama 1988]; 5-amino-D-glucose (nojirimycin, potent inhibitor, noncompetitive) [Takrama 1988, Gillard 1977]; 1,4-diaminobutane (putrescine, glycogen debranching enzyme, slight inhibition) [Gillard 1977]; 2,2-bis(hydroxymethyl)-2,2',2''-nitrilotriethanol (Bis-Tris, reversible inhibitor; noncompetitive with glycogen phosphorylase limit dextrin, competitive with glucose) [Gillard 1977]; 2-(2-hydroxyethylamino)-2-hydroxymethyl-1,3-propanediol (hydroxyethyltris) [Gillard 1977]; 2-amino-1,3-propandiol [Gillard 1977]; 2-amino-2-methyl-1,3-propanediol [Gillard 1977]; 2-hydroxyethyl-3-hydroxypropylamine (HEPA, glycogen debranching enzyme) [Gillard 1977]; 3-aminopropyl-2-hydroxyethylamine (DAPH, glycogen debranching enzyme) [Gillard 1977]; 5-thio-D-glucose (slight inhibition) [Gillard 1977]; Amine (noncompetitive with glycogen phosphorylase limit dextrin, competitive with glucose; polyhydroxyamines, mechanism of inhibition; protonated, hydroxylalkyl-substituted, noncompetitive, mechanism of inhibition) [Gillard 1977]; D-glucono-1,5-lactone (glycogen debranching enzyme, noncompetitive with glycogen phosphorylase limit dextrin, competitive with glucose) [Gillard 1977]; ethylamine (slight inhibition) [Gillard 1977]; glycogen (competitive) [Gillard 1977]; m-erythritol (noncompetitive) [Gillard 1977]; inhibition mechanism; no inhibition by dithioerythritol, dithiothreitol, cadaverine, spermidine, spermine, D,L-threitol, 1-thio-beta-D-glucose [Gillard 1977]
Inhibitors (-) in Oryctolagus cuniculus: N,N'-bis(tris[hydroxymethyl]methyl)-1,3-diaminopropane (bis(tris)propane, noncompetitive) [Gillard 1977]; Tris (noncompetitive; Tris analogues) [Gillard 1977]; Amine [Ryman 1971]; p-hydroxymercuribenzoate [Ryman 1971]; Urea [Ryman 1971]; 2,2-bis(hydroxymethyl)-2,2',2''-nitrilotriethanol [Fitzgerald 1986]; 1-deoxynojirimycin [Kuriyama 2008]; 7-O-beta-D-glucopyranosyl-homonojirimycin [Kuriyama 2008]; alpha-homonojirimycin [Kuriyama 2008]; D-isofagomine [Kuriyama 2008]; fagomine [Kuriyama 2008]; miglitol [Kuriyama 2008]
Ki in Oryctolagus cuniculus: 0.0015 mM for guanidine [Gordon 1972]
IC50 in Oryctolagus cuniculus: 0.00011 mM for alpha-homonojirimycin [Kuriyama 2008]; 0.00019 mM for 1-deoxynojirimycin [Kuriyama 2008]; 0.00039 mM for miglitol [Kuriyama 2008]; 0.0021 mM for fagomine [Kuriyama 2008]; 0.0061 mM for 7-O-beta-D-glucopyranosyl-homonojirimycin [Kuriyama 2008]; 0.48 mM for D-isofagomine [Kuriyama 2008]
KM in Oryctolagus cuniculus: kinetic mechanism [Gillard 1980, Takrama 1988, Gillard 1977]; 43 mM for D-glucose [Gillard 1980, Gillard 1977]; 4.45 mM for 63-alpha-glucosyl maltotetraose (branched pentasaccharide "fast B5", muscle enzyme) [Brown 1973]; 5.6 mM for 63-alpha-maltotriosyl maltotetraose (branched heptasaccharide B7, muscle enzyme) [Brown 1973, Brown 1966]; 0.74 mM for glycogen phosphorylase limit dextrin (phi-dextrin from shellfish glycogen) [Lee 1973b]; 7.2 mM for beta-amylase limit dextrin (beta-dextrin from shellfish glycogen) [Lee 1973b]; 11 mM for amylopectin beta-dextrin [Lee 1973b]; 0.74 mM for glycogen phosphorylase limit dextrin [Brown 1966]; 1.8 mM for 63-alpha-glucosyl maltotetraose (branched pentasaccharide B5, pH 6.6) [Brown 1966]; 0.063 mM for glycogen phosphorylase limit dextrin [Nelson 1969]; kinetic data [Liu 1991, Liu 1995, Takrama 1988, Gillard 1977]; 0.063 mM for glycogen phosphorylase limit dextrin (phi-dextrin) [Liu 1991]; 2.8 mM for alpha-glucosyl fluoride [Liu 1991]; 8.1 mM for alpha-glucosyl fluoride (with 9.6% glycogen) [Liu 1991]; 32 mM for D-glucose (in the presence of glycogen) [Liu 1991]
Specific activity in Oryctolagus cuniculus: 3 µmol/min/mg [Scopes 1982]; 4 µmol/min/mg (substrate: glycogen phosphorylase-limit dextrin) [Lee 1972]; 7.6 µmol/min/mg [Lee 1972, Lee 1973b, Huijing 1970]; 8.3 µmol/min/mg [Lee 1972, White 1981, Nelson 1969]; 2.7 µmol/min/mg [Osterlund 1984]; 6.5-8.9 µmol/min/mg [Gillard 1980, Gillard 1977]; 6.6 µmol/min/mg [Lee 1973a]; 4.5 µmol/min/mg (liver enzyme) [Brown 1973, Gordon 1972]; 8-10 µmol/min/mg (muscle enzyme) [Brown 1973]; 5.86 µmol/min/mg [Gordon 1972]; 8.78 µmol/min/mg [Watts 1972]; 7.7 µmol/min/mg [Nelson 1970]; 6.5-8.3 µmol/min/mg [Nelson 1968]; 0.82 µmol/min/mg (substrate: 63-alpha-glucosyl maltotetraose) [Brown 1966]; 3.9 µmol/min/mg (substrate: limit dextrin) [Brown 1966]; 9.5 µmol/min/mg [Nelson 1969]; 11 µmol/min/mg [Liu 1991, Liu 1995, Takrama 1988]
Localisation in Oryctolagus cuniculus: cytoplasm [Scopes 1982]; glycogen particle (protein-glycogen particle from skeletal muscle, glycogen debranching enzyme component of) [Taylor 1975]
Source tissue in Oryctolagus cuniculus: muscle [Scopes 1982, Tabata 1992, Lee 1972, White 1981, Gillard 1980, White 1975, White 1974, Lee 1973a, Lee 1973b, Watts 1972, Stark 1970, Huijing 1970, Nelson 1970, Nelson 1968, Brown 1966, Taylor 1968, Nelson 1969, Liu 1991, Liu 1995, Liu 1993, Ryman 1971]; liver [Lee 1972, Brown 1973, Gordon 1972, Taylor 1968, Ryman 1971]; muscle (skeletal) [Osterlund 1984, Brown 1973, Takrama 1988, Gillard 1977, Taylor 1975, Bates 1975, Fitzgerald 1986]; skeletal muscle [Makino 2006b, Kuriyama 2008]
Subunits in Oryctolagus cuniculus: evidence for a subunit of 120000 [Lee 1972, Lee 1973a]; monomer (glycogen debranching enzyme, SDS-PAGE) [Osterlund 1984, White 1975]; monomer (1 * 170000, glycogen debranching enzyme, SDS-PAGE, alkylated enzyme) [White 1974]; monomer (1 * 170000, glycogen debranching enzyme, SDS-PAGE) [Brown 1973]; monomer [Takrama 1988, Gillard 1977, Bates 1975]; monomer (1 * 155000, glycogen debranching enzyme, sedimentation equilibrium with 6 M guanidinium chloride) [Taylor 1975]; monomer (1 * 166000, glycogen debranching enzyme, SDS-PAGE) [Taylor 1975]
Molecular weight in Oryctolagus cuniculus: 267000-279000 Da (glycogen debranching enzyme, equilibrium ultracentrifugation) [Lee 1972, Brown 1966]; 160000 Da (glycogen debranching enzyme, linear density gradient column) [Osterlund 1984]; 160000 Da (glycogen debranching enzyme, calculation on Stokes' radius using Svedberg equation) [White 1975]; 160000-170000 Da (glycogen debranching enzyme, analytical gel chromatography under denaturing, with 6 M guanidine HCl and 1% 2-mercaptoethanol and non-denaturing conditions) [White 1975]; 170000 Da (glycogen debranching enzyme, SDS-PAGE) [White 1974]; 169200 Da (glycogen debranching enzyme, muscle enzyme, equilibrium ultracentrifugation) [Brown 1973]; 170000 Da (glycogen debranching enzyme, muscle enzyme, sucrose density gradient centrifugation) [Brown 1973]; 179300 Da (glycogen debranching enzyme, liver enzyme, sucrose density gradient centrifugation) [Brown 1973, Gordon 1972]; 267000-279000 Da (glycogen debranching enzyme can probably form a complex with one or more other soluble proteins) [Brown 1973]; 177500 Da (glycogen debranching enzyme, calculated from cDNA-derived amino acid sequence) [Liu 1993]; 160000-170000 Da [Gillard 1977]; 155000 Da (1 * 155000, glycogen debranching enzyme, sedimentation equilibrium with 6 M guanidinium chloride) [Taylor 1975]; 164000 Da (glycogen debranching enzyme, sedimentation equilibrium) [Taylor 1975, Bates 1975]; 166000 Da (1 * 166000, glycogen debranching enzyme, SDS-PAGE) [Taylor 1975]; 250000 Da (glycogen debranching enzyme, low-speed sedimentation equilibrium centrifugation, enzyme has tendency to associate from monomeric form, about 160000 Da, to higher molecular weight species at a protein concentration greater than about 5 mg/ml) [Taylor 1975]; 267000-279000 Da (enzyme has tendency to associate from monomeric form, about 160000 Da, to higher molecular weight species at a protein concentration greater than about 5 mg/ml) [Taylor 1975]; 267000-279000 Da [Ryman 1971]
pH optimum in Oryctolagus cuniculus: pH-optimum depends on type of buffer [Lee 1972, Gordon 1972, Nelson 1968, Ryman 1971]; pH-optimum depends on substrate and type of buffer, overview [Lee 1972]; 6.6 (anionic buffer, substrate: glycogen phosphorylase limit dextrin) [Lee 1972, Nelson 1968, Nelson 1969]; 7.2 (cationic buffer, substrate: glycogen phosphorylase limit dextrin) [Lee 1972, Nelson 1968, Nelson 1969]; 5.4 (imidazole buffer, about 50% inhibition) [Gordon 1972]; 6 (substrate: glycogen phosphorylase limit dextrin, citrate /phosphate buffer) [Gordon 1972, Taylor 1968, Ryman 1971]; reverse action of amylo-1,6-glucosidase: pH optimum depends on different acceptor substrates [Stark 1970]; pH optimum is the same in both degradative and synthetic directions and optimum is shifted and inhibited by Tris in the same manner in both directions [Nelson 1970, Nelson 1968]; 6.1-6.4 (sodium citrate/mercaptoethanol buffer) [Brown 1966]; 2 enzymes: one with an acid and one with a neutral pH-optimum [Taylor 1968, Ryman 1971]; 7.6 (citrate buffer) [Taylor 1968, Ryman 1971]; 6 (phosphate-citrate buffer) [Nelson 1969]; 6.6 (imidazole buffer) [Nelson 1969]; 6.6 [Ryman 1971]; 7.2 [Ryman 1971]
pH range in Oryctolagus cuniculus: 5-8 [Gordon 1972, Nelson 1969]
Temperature optimum in Oryctolagus cuniculus: 37 °C [Brown 1966]
Thermal stability in Oryctolagus cuniculus: 30 °C (up to, in the presence of Tris and urea) [Watts 1972]; 45 °C (complete loss of activity) [Watts 1972]; 25 °C (completely stable for 20 h at 25°C in 50 mM glycerophosphate, 2 mM EDTA, 1 mM dithiothreitol, pH 7.0) [Bates 1975]
Stability in Oryctolagus cuniculus: stable in 2 M urea, irreversible denaturation with higher concentrations, 3 M, of urea [Brown 1973, Gordon 1972]; glucosidase-transferase stable in 0.05 M Tris and 2 M urea, up to 30°C [Watts 1972]; glucosidase-transferase stable in 2 M urea, 2 M urea for prolonged periods of time: no loss in activity [Watts 1972]; glucosidase: rather resistant to proteolytic attack: very little inactivation after prolonged incubation with 1% trypsin or 1% chymotrypsin [Bates 1975]
Storage in Oryctolagus cuniculus: 5°C, crystalline suspension, ammonium sulfate, retains activity for many months or years [Scopes 1982]; frozen, concentrated solution without salt, retains activity for many months or years [Scopes 1982]; 4°C, 50 mM Tris, 5 mM EDTA, 1 mM dithiothreitol, pH 7.2 [Gillard 1980, Gillard 1977]; 4°C, 50 mM glycerol-1-phosphate, 2 mM EDTA, 1 mM dithiothreitol, pH 7.0, 1 month, little or no loss of activity [Taylor 1975]; 0°C, 50 mM glycerophosphate, 2 mM EDTA, 1 mM dithiothreitol, pH 7.0, 2 months, without loss of activity [Bates 1975]
Crystal structure in Oryctolagus cuniculus: glycogen debranching enzyme [Osterlund 1984, Fitzgerald 1986]; 3.0 A resolution [Fitzgerald 1986]
Cloning in Oryctolagus cuniculus: glycogen debranching enzyme, cDNA [Liu 1993]
Purification in Oryctolagus cuniculus: glycogen debranching enzyme [Tabata 1992, Lee 1972, Osterlund 1984, White 1981, Gillard 1980, White 1974, Lee 1973a, Brown 1973, Lee 1973b, Gordon 1972, Watts 1972, Huijing 1970, Nelson 1968, Nelson 1969, Liu 1991, Liu 1995, Takrama 1988, Gillard 1977, Taylor 1975, Bates 1975, Fitzgerald 1986]; omega-aminoalkyl agarose chromatography [White 1981]; muscle and liver [Brown 1973]; partially purified with ammonium sulfate precipitation, DEAE-Sephacryl gel filtration, Sephacryl S-300 gel filtration, and Super Q anion exchange column high performance liquid chromatography [Makino 2006b]
Application in Oryctolagus cuniculus: analysis (useful in structural determination of glycogen and amylopectin) [Lee 1972]
Names used in Oryctolagus cuniculus: glycogen debranching system (EC 3.2.1.33 found in mammals and yeast is in a single polypeptide chain containing two active centres. The other activity is similar to that of EC 2.4.1.25, 4-alpha-glucanotransferase, which acts on the glycogen phosphorylase limit dextrin chains to expose the single glucose residues, which the 6-alpha-glucosidase activity can hydrolyse. Together, these two activities constitute the glycogen debranching system) [Tabata 1992, Lee 1972, Osterlund 1984, White 1981, Gillard 1980, White 1975, White 1974, Lee 1973a, Brown 1973, Lee 1973b, Gordon 1972, Watts 1972, Huijing 1970, Nelson 1970, Nelson 1968, Brown 1966, Nelson 1969, Liu 1991, Liu 1995, Liu 1993, Takrama 1988, Gillard 1977, Taylor 1975, Bates 1975, Ryman 1971]; glycogen debranching system (EC 3.2.1.33 found in mammals and yeast is in a single polypeptide chain containing two active centres. The other activity is similar to that of EC 2.4.1.25, 4-alpha-glucanotransferase, which acts on the glycogen phosphorylase limit dextrin chains to expose the single glucose residues, which the 6-alpha-glucosidase activity can hydrolyse. Together, these two activities constitute the glycogen debranching system) [Fitzgerald 1986]; amyloglucosidase [Ryman 1971]; amylo-alpha-1,6-glucosidase (part of the glycogen debranching enzyme) [Makino 2006b]; glycogen phosphorylase limit dextrin alpha-1,6-glucohydrolase [Makino 2006b]

References:
[Scopes 1982] Scopes, R.K.; Stoter, A. Purification of all glycolytic enzymes from one muscle extract (1982), Methods Enzymol., 90, 479-490.
[Tabata 1992] Tabata, S.; Hizukuri, S. Properties of yeast debranching enzyme and its specificity toward branched cyclodextrins (1992), Eur. J. Biochem., 206, 345-348.
[Lee 1972] Lee, E.Y.C.; Whelan, W.J. Glycogen and starch debranching enzymes (1972), The Enzymes, 3rd Ed. (Boyer, P. D. , ed. ), 5, 191-234.
[Osterlund 1984] Osterlund, B.R.; Hayakawa, K.; Madsen, N.B.; James, M.N.G. Crystallization of glycogen debranching enzyme (1984), J. Mol. Biol., 174, 557-559.
[White 1981] White, R.C.; Ruff, C.J.; Nelson, T.E. Purification of glycogen debranching enzyme from rabbit muscle using omega-aminoalkyl agarose chromatography (1981), Anal. Biochem., 115, 388-390.
[Gillard 1980] Gillard, B.K.; White, R.C.; Zingaro, R.A.; Nelson, T.E. Amylo-1,6-glucosidase/4-alpha-glucanotransferase. Reaction of rabbit muscle debranching enzyme with an active site-directed irreversible inhibitor, 1-S-dimethylarsino-1-thio-beta-D-glucopyranoside (1980), J. Biol. Chem., 255, 8451-8457.
[White 1975] White, R.C.; Nelson, T.E. Analytical gel chromatography of rabbit muscle amylo-1,6-glucosidase/4-alpha-glucanotransferase under denaturing and non-denaturing conditions (1975), Biochim. Biophys. Acta, 400, 154-161.
[White 1974] White, R.C.; Nelson, T.E. Re-evaluation of the subunit structure and molecular weight of rabbit muscle amylo-1,6-glucosidase/4-alpha-glucanotransferase (1974), Biochim. Biophys. Acta, 365, 274-280.
[Lee 1973a] Lee, E.Y.C.; Carter, J.H. Subunit structure of yeast and rabbit-muscle glucosidase-transferases (1973), FEBS Lett., 32, 78-80.
[Brown 1973] Brown, D.H.; Gordon, R.B.; Illingworth Brown, B. Studies on the structure and mechanism of action of the glycogen debranching enzymes of muscle and liver (1973), Ann. N. Y. Acad. Sci., 210, 238-253.
[Lee 1973b] Lee, E.Y.C.; Carter, J.H. Amylo-1,6-glucosidase/1,4-alpha-glucan: 1,4-alpha-glucan 4-alpha-glycosyltransferase: specificity toward polysaccharide substrates (1973), Arch. Biochem. Biophys., 154, 636-641.
[Gordon 1972] Gordon, R.B.; Brown, D.H.; Illingworth Brown, B. Preparation and properties of the glycogen-debranching enzyme from rabbit liver (1972), Biochim. Biophys. Acta, 289, 97-107.
[Watts 1972] Watts, T.E.; Nelson, T.E. Improved purification procedure for rabbit muscle amylo-1,6-glucosidase/oligo-1,4 -> 1,4-glucantransferase (1972), Anal. Biochem., 49, 479-491.
[Stark 1970] Stark, J.R.; Thambyrajah, V. Studies on the reverse action of amylo-1,6-glucosidase (1970), Biochem. J., 120, 17P-18P.
[Huijing 1970] Huijing, F.; Lee, E.Y.C.; Carter, J.H.; Whelan, W.J. Branching action of amylo-1,6-glucosidase/oligo-1,4->1,4-glucantransferase (1970), FEBS Lett., 7, 251-254.
[Nelson 1970] Nelson, T.E.; Larner, J. Studies on the action of amylo-I,6-glucosidase (1970), Biochim. Biophys. Acta, 198, 538-545.
[Nelson 1968] Nelson, T.E.; Kolb, E.; Larner, J. Reinvestigation of the pH optimum in terms of the action and properties of rabbit muscle amylo-1,6-glucosidase-oligo-1,4 -> 1,4-transferase (1968), Biochim. Biophys. Acta, 167, 212-215.
[Brown 1966] Brown, D.H.; Illingworth Brown, B. Enzymes of glycogen debranching: amylo-1,6-glucosidase (I) and oligo-1,4 -> 1,4-glucantransferase (II) (1966), Methods Enzymol., 8, 515-524.
[Taylor 1968] Taylor, P.M.; Whelan, W.J. Rabbit muscle amylo-1,6-glucosidase: properties and evidence of heterogeneity (1968), Control of Glycogen Metabolism, Proc. FEBS 4th Meeting, Oslo, 1967 (Whelan, W. J. , ed. ), , 101-114.
[Nelson 1969] Nelson, T.E.; Kolb, E.; Larner, J. Purification and properties of rabbit muscle amylo-1,6-glucosidase-oligo-1,4->1,4-transferase (1969), Biochemistry, 8, 1419-1428.
[Liu 1991] Liu, W.; Madsen, N.B.; Braun, C.; Withers, S.G. Reassessment of the catalytic mechanism of glycogen debranching enzyme (1991), Biochemistry, 30, 1419-1424.
[Liu 1995] Liu, W.; Madsen, N.B.; Fan, B.; Zucker, K.A.; Glew, R.H.; Fry, D.E. Effects of oligosaccharide binding on glycogen debranching enzyme activity and conformation (1995), Biochemistry, 34, 7056-7061.
[Liu 1993] Liu, W.; De Castro, M.L.; Takrama, J.; Bilous, P.T.; Vinayagamoorthy, T.; Madsen, N.B.; Bleackley, R.C. Molecular cloning, sequencing, and analysis of the cDNA for rabbit muscle glycogen debranching enzyme (1993), Arch. Biochem. Biophys., 306, 232-239.
[Takrama 1988] Takrama, J.; Madsen, N.B. Binding of glycogen, oligosaccharides, and glucose to glycogen debranching enzyme (1988), Biochemistry, 27, 3308-3314.
[Gillard 1977] Gillard, B.K.; Nelson, T.E. Amylo-1,6-glucosidase/4-alpha-glucanotransferase: use of reversible substrate model inhibitors to study the binding and active sites of rabbit muscle debranching enzyme (1977), Biochemistry, 16, 3978-3987.
[Taylor 1975] Taylor, C.; Cox, A.J.; Kernohan, J.C.; Cohen, P. Debranching enzyme from rabbit skeletal muscle. Purification, properties and physiological role (1975), Eur. J. Biochem., 51, 105-115.
[Bates 1975] Bates, E.J.; Heaton, G.M.; Taylor, C.; Kernohan, J.C.; Cohen, P. Debranching enzyme from rabbit skeletal muscle: evidence for the location of two active centres on a single polypeptide chain (1975), FEBS Lett., 58, 181-185.
[Ryman 1971] Ryman, B.E.; Whelan, W.J. New aspects of glycogen metabolism (1971), Adv. Enzymol. Relat. Areas Mol. Biol., 34, 285-443.
[Fitzgerald 1986] Fitzgerald, P.M.D.; Madsen, N.B. Improvement of limit of diffraction and useful x-ray lifetime of crystals of glycogen debranching enzyme (1986), J. Crystal Growth, 76, 600-606.
[Makino 2006b] Makino, Y.; Omichi, K. Acceptor specificity of 4-alpha-glucanotransferases of mammalian glycogen debranching enzymes (2006), J. Biochem., 139, 535-541.
[Kuriyama 2008] Kuriyama, C.; Kamiyama, O.; Ikeda, K.; Sanae, F.; Kato, A.; Adachi, I.; Imahori, T.; Takahata, H.; Okamoto, T.; Asano, N. In vitro inhibition of glycogen-degrading enzymes and glycosidases by six-membered sugar mimics and their evaluation in cell cultures (2008), Bioorg. Med. Chem., 16, 7330-7336.